MNXR187393: reaction in the MetaNetX namespace

Reaction: 7-hydroxy-2-oxindole-3-acetate + Glucosylated-Glucose-Acceptors = 7-hydroxy-2-oxindole-3-acetic acid beta-D-glucoside
Not balanced or not checked.

The same reaction in each source database:
- ModelSEED rxn47337: 7-hydroxy-2-indolinone-3-acetic acid + Glucosylated-Glucose-Acceptors = 7-(o-beta-glucopyranosyl)-2-oxindole-3-acetic acid
